Kinase or kinase group: NEK9 (NIMA related kinase 9)
Species: Homo sapiens
Database: Phospho.ELM

Substrates and sites (3):
- NEK6 (NIMA related kinase 6): S206
- NEK7 (NIMA related kinase 7): S195
- NEK9 (NIMA related kinase 9): T210
